Beyond PD-L1—Identification of Further Potential Therapeutic Targets in Oral Cancer
Beyond PD-L1—Identification of Further Potential Therapeutic Targets in Oral Cancer. Manuel Weber, et al. Cancers (Basel). 2022 Apr;14(7):1812. PMC8997752, F5

Correlation analysis of the CD28/CTLA-4–CD80/86 signaling pathway and of the immune modulators CD28 and CTLA-4 with the cytotoxic T-cell marker CD8. (A) In the NOM group (n = 41), only CD80 and CD86 expression levels were moderately correlated. (B) OSCC (n = 98): strong correlation between CD28 and CD80, e.g., CTLA-4, could be observed. CD80 and CTLA-4 expression levels were moderately correlated. No correlation between CD86 and CD80 was observed.

Candidate Homo sapiens genes, from OCR of the figure and alias matching: CD28, CD80, CD86
